RANBP1 (RAN binding protein 1)
Homo sapiens, PhosphoSitePlus regulatory sites

Protein type: Cell cycle regulation; G protein regulator, misc.; Microtubule-binding
UniProt: P43487

Modified sites with a known effect (1):
- S60 phosphorylation: AKLFRFAsENDLPEW | domain Ran_BP1 | function: intracellular localization | process: carcinogenesis, induced; cell growth, induced; apoptosis, inhibited | PMID 30747223
